ANKRD39 (Homo sapiens): relations recorded in Comparative Toxicogenomics Database
Gene-to-gene relations here were derived automatically, often by joining two papers through a shared chemical. They need not mean that one gene acts on the other.

ANKRD39 has its state changed by ABCC1 [PMID 12018890, 23052202, 26598702]; AQP9 [PMID 15336539, 16968895, 19100828, 23563754, 25953102, 26598702]; CSF3 [PMID 22940758, 26598702]; SLC2A1 [PMID 17064664, 26598702].
ANKRD39 is affected by (+)-catechin [PMID 24763279]; 2-methylcholine [PMID 21179406]; Arsenic Trioxide [PMID 26598702]; benzo[a]pyrene [PMID 21632981]; cisplatin [PMID 27392435]; cyclosporin A [PMID 20106945]; doxorubicin [PMID 29803840]; formaldehyde [PMID 23649840]; methylarsonous acid [PMID 24625837]; tunicamycin [PMID 22378314].